EC 1.1.1.105: all-trans-retinol dehydrogenase (NAD(+))

Reaction catalysed:
- all-trans-retinol--[retinol-binding protein] + NAD(+) = all-trans-retinal--[retinol-binding protein] + NADH + H(+)
Comments:
- The enzyme recognizes all-trans-retinol and all-trans-retinal as substrates and exhibits a strong preference for NAD(+)/NADH as cofactors.
- Recognizes the substrate both in free form and when bound to cellular-retinol-binding-protein (CRBP1), but has higher affinity for the bound form.
- No activity with 11-cis-retinol or 11-cis-retinal (cf. EC 1.1.1.315).
- Also active with 3alpha-hydroxysteroids.
Class: Oxidoreductases (EC 1.-.-.-) > Acting on the CH-OH group of donors (EC 1.1.-.-) > With NAD(+) or NADP(+) as acceptor (EC 1.1.1.-)
Rhea reactions: all-trans-retinol + NAD(+) = all-trans-retinal + NADH + H(+) (RHEA:21284); all-trans-retinol--[retinol-binding protein] + NAD(+) = all-trans-retinal--[retinol-binding protein] + NADH + H(+) (RHEA:48488)
Cofactors recorded on its proteins: Zn(2+) (10)
Pathways recorded on its proteins:
- Cofactor metabolism; retinol metabolism (7)

Swiss-Prot proteins (32 in 7 organisms):
- Bos taurus (Bovine): DHRS9 (Q8HYR6), DHRS7C (Q1RMJ5), HSD17B6 (Q3T001)
- Homo sapiens (Human): ADH1B (P00325), ADH4 (P08319), ADH7 (P40394), HSD17B13 (Q7Z5P4), DHRS9 (Q9BPW9), DHRS7C (A6NNS2), HSD17B6 (O14756), RDH16 (O75452), SDR16C5 (Q8N3Y7)
- Mus musculus (Mouse): Adh4 (Q9QYY9), Adh7 (Q64437), Hsd17b13 (Q8VCR2), Dhrs9 (Q58NB6), Dhrs7c (Q8CHS7), Hsd17b6 (Q9R092), Rdh16 (O54909), Rdh7 (O88451), Sdr16c5 (Q7TQA3)
- Pan troglodytes (Chimpanzee): ADH1B (Q5R1W2)
- Papio hamadryas (Hamadryas baboon): ADH1B (P14139)
- Rattus norvegicus (Rat): Adh4 (Q64563), Adh7 (P41682), Hsd17b13 (Q5M875), Dhrs9 (Q8VD48), Dhrs7c (D3ZGP9), Hsd17b6 (O54753), Rdh16 (P50170), Rdh7 (P55006)
- Struthio camelus (Common ostrich): ADH4 (P80468)
